Relations of Homo sapiens DGUOK in Comparative Toxicogenomics Database, through Pathway Commons
Gene-to-gene relations here were derived automatically, often by joining two papers through a shared chemical. They need not mean that one gene acts on the other.

DGUOK has its state changed by ABCB1 [PMID 25728017, 28903495]; ALAD [PMID 16341691, 19515364, 20510440, 28903495, 30025905, 30081045]; ALDH2 [PMID 28212632, 28903495]; AQP7 [PMID 11972053, 32406909]; AQP9 [PMID 11972053, 19341753, 32406909]; AS3MT [PMID 28537708, 32406909]; BACH1 [PMID 28903495, 36096218]; CTSL [PMID 23968587, 32406909]; GCLM [PMID 25728017, 28903495]; GSTO1 [PMID 16930657, 32406909]; GSTT1 [PMID 25728017, 28903495]; HECTD4 [PMID 28212632, 28903495]; MT2A [PMID 22005883, 28903495]; MYL2 [PMID 28212632, 28903495]; PNP [PMID 12928150, 19248796, 32406909]; SLC11A2 [PMID 25483413, 28903495]; SLC4A7 [PMID 17687451, 28903495]; SLCO1B1 [PMID 16479312, 32406909]; STIM1 [PMID 24953315, 28903495]; TRPC1 [PMID 24953315, 28903495]; VDR [PMID 19515364, 20692022, 23433214, 28903495].
DGUOK is affected by Lactic Acid [PMID 30851411]; N(alpha)-methyl-L-tryptophan [PMID 31054353]; aflatoxin B1 [PMID 27153756]; all-trans-retinoic acid [PMID 21934132]; arsenite(3-) [PMID 32406909]; benzo[a]pyrene [PMID 27901495]; genistein [PMID 22228119, 32186404]; lead(0) [PMID 28903495]; paracetamol [PMID 21420995, 25704631]; sarin [PMID 19522546]; testosterone [PMID 33359661]; valproic acid [PMID 23179753, 25979313].
DGUOK is in a complex with G3BP1.